MNXR167433: reaction in the MetaNetX namespace

Reaction: hexadecanyl (9Z)-octadecenoate + CoA = (9Z)-octadecenoyl-CoA + hexadecan-1-ol
Mass and charge balanced.

The same reaction in each source database:
- Rhea 38227: hexadecan-1-ol + (9Z)-octadecenoyl-CoA = hexadecyl (9Z)-octadecenoate + CoA
